(+)-Thujan-3-ol (cpd21491) in ModelSEED biochemistry

formula C10H18O, charge 0, mass 154.0; SMILES CC(C)[C@]12C[C@H](O)[C@@H](C)[C@@H]1C2; InChIKey DZVXRFMREAADPP-XKNYDFJKSA-N

Synonyms: D-3-thujanol

KEGG C20261; MetaCyc CPD-13995

Formed in:
- NADPH + Decanal => NADP + 3 H+ + (+)-Thujan-3-ol (rxn35994, EC 1.1.1.71)
- NADH + Decanal => NAD + 3 H+ + (+)-Thujan-3-ol (rxn35995, EC 1.1.1.71)
Consumed in:
- NAD + (+)-Thujan-3-ol <=> NADH + H+ + (+)-Thujan-3-one (rxn16832, EC 1.1.1.323)
- NADP + (+)-Thujan-3-ol <=> NADPH + H+ + (+)-Thujan-3-one (rxn16833, EC 1.1.1.323)
- (+)-Thujan-3-ol + NAD-P-OR-NOP <=> H+ + (+)-Thujan-3-one + NADH-P-OR-NOP (rxn23273, EC 1.1.1.323)
- NADP + (+)-Thujan-3-ol <=> NADPH + H+ + 4-isopropylcyclohexenecarbaldehyde (rxn35868, EC 1.1.1.71)
- NAD + (+)-Thujan-3-ol <=> NADH + H+ + 4-isopropylcyclohexenecarbaldehyde (rxn35869, EC 1.1.1.71)
- NADP + H+ + (+)-Thujan-3-ol <=> NADPH + (R)-(+)-Citronellal (rxn35933, EC 1.1.1.71)
- NAD + H+ + (+)-Thujan-3-ol <=> NADH + (R)-(+)-Citronellal (rxn35934, EC 1.1.1.71)
- NADP + H+ + (+)-Thujan-3-ol <=> NADPH + (S)-(-)-Citronellal (rxn35992, EC 1.1.1.71)
- NAD + H+ + (+)-Thujan-3-ol <=> NADH + (S)-(-)-Citronellal (rxn35993, EC 1.1.1.71)
- NADP + (+)-Thujan-3-ol <=> NADPH + H+ + Geranial (rxn35996, EC 1.1.1.71)
- NAD + (+)-Thujan-3-ol <=> NADH + H+ + Geranial (rxn35997, EC 1.1.1.71)